Pathway figure: BMP receptor mediated pathways
Paper: Osteogenesis on nanoparticulate mineralized collagen scaffolds via autogenous activation of the canonical BMP receptor signaling pathway. Xiaoyan Ren, et al. Biomaterials. ;50:107-114. PMC4364277, F1
Text mining of the figure suggests these Homo sapiens genes: SMAD9, SMAD3, PIK3R4, BMP5, PIK3R6, PIK3CD, MAPK12, SMAD2, PIK3CB, SSX2, PIK3R5, SMAD5, PIK3CA, SMAD1, GDF6, SMAD4, MAPK13, BMP4, BMP6, BMP7, BMP8B, GDF5, SMAD7, MAPK1, MAPK3, MAPK8, BMP1, BMP2, BMP3, SMAD6, MAPK14, MAPK11, BMP10, GDF7, GDF1, GDF2, MAPK10, BMP8A, PIK3CG, PIK3R3, BMP15, GDF3, CASP7, MAPK9

Caption: BMP receptor mediated pathways. The canonical BMP receptor mediated pathway is activated upon ligand binding with the BMPR tetramer composed of type I and type II dimers. Upon binding, the BMP receptor Smads (Smad1/5/8) are recruited to the receptor complex and phosphorylated. Phosphorylated Smad1/5/8 bind to Smad4 (the co-Smad) resulting in nuclear translocation and transactivation of osteogenic genes. In the non-canonical pathway, BMP binds to the type I BMPR dimer thereby recruiting type II BMPR dimers. The assembled receptor/ligand complex is then internalized and various intracellular signaling molecules are activated including the p38 MAPK, ERK1/2, PI3K/Akt, and the Smad2/3.
